3-aminofluoranthene
Mus musculus, Comparative Toxicogenomics Database, MeSH C046693

3-aminofluoranthene results in increased phosphorylation of protein:
- Mapk1, Mapk3 (PMID 19041363)

3-aminofluoranthene results in increased expression of protein:
- Cyp1a1 (PMID 19041363)
